# (19E)-17,18-epoxy-17-hydroxycur-19-ene N-acetyltransferase
KEGG ortholog K27785
Symbol: AT
EC: 2.3.1.326

## Reactions catalysed
  Wieland-Gumlich aldehyde + Acetyl-CoA <=> Diaboline + CoA (R13335)

## Pathways
  Indole alkaloid biosynthesis (map00901)
  Biosynthesis of secondary metabolites (map01110)

## Functional classification
  Enzymes > 2. Transferases > 2.3  Acyltransferases > 2.3.1  Transferring groups other than aminoacyl groups > 2.3.1.326  (19E)-17,18-epoxy-17-hydroxycur-19-ene N-acetyltransferase

## References
  Hong B et al. Biosynthesis of strychnine. Nature 607:617-622 (2022) PMID:35794473
